MNXR200110: reaction in the MetaNetX namespace

Reaction: erinacol + a reduced flavin + O2 = cyathadiol + an oxidized flavin + H2O
Not balanced or not checked.
Compounds:
- erinacol (MNXM1378760; chebi:194345), C20H32O, charge 0, SMILES CC1=C[C@H](O)[C@]2(C)CC[C@@]3(C)CCC(C(C)C)=C3[C@H]2CC1
- a reduced flavin (MNXM728238; chebi:62787), C12H11N4O2*, charge 0, SMILES [*]N1C2=CC(C)=C(C)C=C2NC2=C1NC(=O)NC2=O
- O2 (MNXM735438; chebi:15379), O2, charge 0, SMILES O=O
- cyathadiol (MNXM1378761; chebi:194346), C20H32O2, charge 0, SMILES CC(C)C1=C2[C@H]3CCC(CO)=C[C@H](O)[C@]3(C)CC[C@@]2(C)CC1
- an oxidized flavin (MNXM729100; chebi:60531), C12H8N4O2*, charge -1, SMILES [*]N1C2=CC(C)=C(C)C=C2N=C2C(=O)[N-]C(=O)N=C21
- H2O (WATER; mnx:WATER), H2O, charge 0, SMILES [H]O[H]
EC numbers: 1.14.14

The same reaction in each source database:
- MetaCyc RXN-23532: erinacol + dioxygen + a reduced [NADPH-hemoprotein reductase] => cyathadiol + H2O + an oxidized [NADPH-hemoprotein reductase]
